Iron and cancer: more ore to be mined
Iron and cancer: more ore to be mined. Suzy V. Torti, et al. Nat Rev Cancer. ;13(5):342-355. PMC4036554, F1

Dietary iron (predominantly in the form of ferric iron (Fe3+)) is absorbed in the duodenum through the concerted action of a reductase, such as duodenal cytochrome b (DCYTB), which produces ferrous iron (Fe2+), and divalent metal transporter 1 (DMT1). Iron exits the basolateral surface of the enterocyte through the iron efflux pump ferroportin, which functions together with the oxidase hephaestin to oxidize ferrous iron to form ferric iron, which is loaded onto transferrin (TF). The diferric iron transferrin complex (TF–[Fe3+]2) circulates through the bloodstream to deliver iron to sites of utilization. Principal among these sites is the bone marrow, where iron is used in the synthesis of haemoglobin and red blood cells (RBCs). RBCs circulate for approximately 90 days before they are catabolized by macrophages of the reticuloendothelial (RE) system. Iron is released from catabolized haem and effluxed out of the macrophage through the action of ferroportin, where it is loaded onto TF in the bloodstream, in a process termed iron recycling. TF–[Fe3+]2 is also delivered to peripheral tissues and the liver, which is the primary organ for the storage of excess iron. Although small amounts of iron are lost through desquamation, there is no excretory pathway for iron, so levels of iron in the body are primarily regulated at the absorption step. Excess iron induces the synthesis of the peptide hormone hepcidin (HP), which serves as a master regulator of systemic iron homeostasis. HP binds to ferroportin and triggers its degradation, inhibiting both delivery of dietary iron through the enterocyte and iron recycling through the macrophage. HP is also induced in response to inflammatory cytokines and thus contributes to the anaemia of cancer.
